Drug/Metabolite Transporter (DMT) Superfamily (Transporter Classification Database)

2.A.7 (32 families)
Jack, D.L., N.M. Yang, and M.H. Saier, Jr. (2001). The drug/metabolite transporter superfamily. Eur J Biochem 268: 3620-3639.
Yen, M.R., J.S. Chen, J.L. Marquez, E.I. Sun, and M.H. Saier. (2010). Multidrug resistance: phylogenetic characterization of superfamilies of secondary carriers that include drug exporters. Methods Mol Biol 637: 47-64.
2.A.7 -
The Drug/Metabolite Transporter (DMT) Superfamily